Regulon: Bpet4349 regulon
Species: Bordetella bronchiseptica RB50
Database: RegPrecise 3
Biological process: Glycolate utilization; Lactate utilization
Regulator family: GntR/Others
Regulator locus tag: BB4672
Regulog: Bpet4349 - Alcaligenaceae
Regulator type: Transcription factor
Size: 4 genes in 3 operons
Method: comparative genomics reconstruction; positions are relative to the first gene's start codon

Regulated operons:
Operon Bpet4349
  Site: TATTGGTATACCAACT at -179 (score 4.1)
  Bpet4349 (BB4672): Transcriptional regulator associated with tricarboxylic transport, GntR family
Operon sgaA
  Site: AGTTGGTATACCAATA at -35 (score 4.1)
  sgaA (BB4671): Serine--glyoxylate aminotransferase (EC 2.6.1.45)
Operon Bpet4354-BB1502
  Sites: ATCTTGCATGTATGAT at -103 (score 4); TGATTGCATTCAATCG at -91 (score 4.1)
  Bpet4354 (BB1501): Enoyl-CoA hydratase (EC 4.2.1.17)
  BB1502: Formyl-CoA transferase/acyl-CoA transferase/carnitine dehydratase
